A KEGG ortholog group

Functional classification
KEGG Orthology (KO) > Brite Hierarchies > Protein families: genetic information processing > Transcription factors
Transcription factors > Eukaryotic type > Zinc finger > CXXC CpG-binding proteins

Name of this ortholog: CXXC-type zinc finger protein 5
KEGG ortholog K22760
Symbol: CXXC5

Genes in model organisms
Homo sapiens (human): CXXC5
Mus musculus (house mouse): Cxxc5
Rattus norvegicus (rat): Cxxc5, Cxxc5l1
Danio rerio (zebrafish): cxxc5a, cxxc5b

References
ZHANG M et al. The CXXC finger 5 protein is required for DNA damage-induced p53 activation. Sci China C Life Sci 52:528-38 (2009) doi:10.1007/s11427-009-0083-7
